AXL structure and effector pathways.Notes: Shown are the primary structural determinants impacting AXL activation and signaling
AXL receptor tyrosine kinase as a therapeutic target in NSCLC. Ross A Okimoto, et al. Lung Cancer (Auckl). 2015;6:27-34. PMC5217513, F1

AXL structure and effector pathways.Notes: Shown are the primary structural determinants impacting AXL activation and signaling. The regions include the extracellular regions Ig-like and fibronectin domains important for ligand (Gas6) binding and receptor dimerization, as well as intracellular kinase and C-terminal docking regions critical for kinase activity and downstream signaling pathway engagement, as shown. AXL mediates a variety of cellular processes, as indicated.Abbreviations: Ig, immunoglobulin; Gas6, growth arrest-specific 6; C1-TEN, C1 domain-containing phosphata and TENsin homologue.

Possible Homo sapiens genes, matched automatically to the figure's text: GAS6, AXL, SRC
